Inhibition of T cell receptor signaling by LAG3 following binding to FGL1 and ubiquitination by CBL (Human).
Organism: Homo sapiens
Type: Gene Ontology causal activity model

Activities:
1. receptor ligand activity, enabled by FGL1 [direct assay: PMID 40101708]
   input: LAG3 [PMID 40101708]
   occurs in: plasma membrane (part of professional antigen presenting cell) [PMID 40101708]
   part of: negative regulation of T cell receptor signaling pathway (part of negative regulation of T cell activation) [PMID 40101708]
   directly positively regulates (+) step 2 (CBL ubiquitin protein ligase activity) [direct assay: PMID 40101708]
2. ubiquitin protein ligase activity, enabled by CBL [direct assay: PMID 40101708]
   input: LAG3 [PMID 40101708]
   occurs in: plasma membrane (part of CD4-positive, alpha-beta T cell) [PMID 40101708]
   part of: protein K63-linked ubiquitination (part of protein stabilization (part of negative regulation of T cell receptor signaling pathway)) [PMID 40101708]
   directly positively regulates (+) step 3 (LAG3 transmembrane signaling receptor activity) [direct assay: PMID 40101708]
3. transmembrane signaling receptor activity, enabled by LAG3 [direct assay: PMID 40101708, PMID 40592325]
   input: CD3E [PMID 40592325]
   occurs in: plasma membrane (part of CD4-positive, alpha-beta T cell) [PMID 35761082]
   part of: negative regulation of T cell receptor signaling pathway (part of negative regulation of T cell activation) [PMID 40101708, PMID 40592325]
   directly negatively regulates (-) step 8 (CD3E protein-macromolecule adaptor activity) [direct assay: PMID 40101708, PMID 40592325]
4. peptide antigen binding, enabled by MHC class II protein complex [direct assay: PMID 21502329]
   occurs in: plasma membrane (part of professional antigen presenting cell) [PMID 18305173]
   part of: antigen processing and presentation of exogenous peptide antigen via MHC class II [PMID 32341563]
   directly positively regulates (+) step 5 (alpha-beta T cell receptor complex MHC class II receptor activity) [direct assay: PMID 21502329]
5. MHC class II receptor activity, enabled by alpha-beta T cell receptor complex (made of CD247, CD3D, CD3E, CD3G, TRAC, TRB) [direct assay: PMID 1323144]
   occurs in: plasma membrane (part of T cell) [PMID 11390434]
   part of: T cell receptor signaling pathway [PMID 1323144]
   directly positively regulates (+) step 6 (CD4 coreceptor activity) [direct assay: PMID 1323144]
6. coreceptor activity, enabled by CD4 [direct assay: PMID 2823150]
   input: LCK [PMID 12517957]
   occurs in: plasma membrane (part of CD4-positive, alpha-beta T cell) [PMID 19333378, PMID 2823150]
   part of: T cell receptor signaling pathway [PMID 2823150]
   directly positively regulates (+) step 7 (LCK protein tyrosine kinase activity) [direct assay: PMID 2823150]
7. protein tyrosine kinase activity, enabled by LCK [direct assay: PMID 2470098]
   input: CD3E [PMID 2470098]
   occurs in: plasma membrane (part of CD4-positive, alpha-beta T cell) [PMID 12218089]
   part of: T cell receptor signaling pathway [PMID 2470098]
   directly positively regulates (+) step 8 (CD3E protein-macromolecule adaptor activity) [direct assay: PMID 2470098]
8. protein-macromolecule adaptor activity, enabled by CD3E [direct assay: PMID 40592325]
   input: ZAP70 [PMID 40592325]
   occurs in: plasma membrane (part of CD4-positive, alpha-beta T cell) [PMID 38614099]
   part of: T cell receptor signaling pathway [PMID 11368773, PMID 38614099]
   directly positively regulates (+) step 9 (ZAP70 non-membrane spanning protein tyrosine kinase activity) [sequence similarity: GO_REF:0000024]
9. non-membrane spanning protein tyrosine kinase activity, enabled by ZAP70 [direct assay: PMID 12447358]
   occurs in: plasma membrane (part of CD4-positive, alpha-beta T cell) [PMID 9813084]
   part of: T cell receptor signaling pathway [PMID 11368773, PMID 25907557]

Gene products: CBL, CD247, CD3D, CD3E, CD3G, CD4, FGL1, LAG3, LCK, TRAC, TRB, ZAP70